UBXN8: innate immunity interactions
Curated in InnateDB. Organism: Homo sapiens.

ADRB2 physically associates with UBXN8 (physical association). coimmunoprecipitation, epithelial cell, embryonic kidney cell line, PMID 23798571